sult1st8 (ZFIN:ZDB-GENE-081112-4)
GO-CAM causal activity model. Organism: Danio rerio.

Annotated activities:
- sult1st8 has sulfotransferase activity [direct assay: PMID 18632167]